Mitofilin complex, mitochondrial
Homo sapiens, CORUM

The mitochondrial inner membrane protein mitofilin exists as a complex with SAM50, metaxins 1 and 2, coiled-coil-helix coiled-coil-helix domain-containing protein 3 and 6 and DnaJC11. Metaxins 1 and 2 along with SAM 50 protein have been characterized as outer membrane proteins. Metaxins 1 and 2 locate on the cytosol side of the outer membrane and serve in protein precursor import into mitochondria. Metaxin 2 is peripherally associated with mitochondrial outer membrane by means of its interaction with membrane-bound metaxin 1 protein. The functional role of this new complex is uncertain. However, a role in protein import related to maintenance of mitochondrial structure is suggested as mitofilin helps regulate mitochondrial morphology and at least four of the associated proteins (metaxins 1 and 2, SAM50 and CHCHD3) have been implicated in protein import, while DnaJC11 is a chaperone-like protein that may have a similar role (PMID:17624330). SAM50 is a critical stabilizing protein of the MIB complex responsible for protein transport, assembly of respiratory chain complexes and regulation of cristae integrity (PMID:34385433).

Synonyms: MIB subcomplex, mitochondrial
Functions: mitochondrion; mitochondrial outer membrane; mitochondrial inner membrane; protein targeting to mitochondrion; mitochondrial transport; protein import
Cell line: human heart mitochondria
Purification: coimmunoprecipitation; far western blotting; mass spectrometry studies of complexes
Reference: PMID 17624330

Subunits (7):
- CHCHD6 (coiled-coil-helix-coiled-coil-helix domain containing 6): MICOS complex subunit MIC25
- IMMT (inner membrane mitochondrial protein): MICOS complex subunit MIC60
- CHCHD3 (coiled-coil-helix-coiled-coil-helix domain containing 3): MICOS complex subunit MIC19
- MTX2 (metaxin 2): Metaxin-2
- SAMM50 (SAMM50 sorting and assembly machinery component): Sorting and assembly machinery component 50 homolog
- MTX1 (metaxin 1): Metaxin-1
- DNAJC11 (DnaJ heat shock protein family (Hsp40) member C11): DnaJ homolog subfamily C member 11
